Reaction: NADP(+) + 15-methyl-hexa-decanoyl-ACP = NADPH + 15-methyl-trans-hexa-dec-2-enoyl-ACP
Not balanced or not checked.
Compounds:
- NADP(+) (MNXM5; chebi:58349), C21H25N7O17P3, charge -3, SMILES NC(=O)C1=CC=C[N+]([C@@H]2O[C@H](COP(=O)([O-])OP(=O)([O-])OC[C@H]3O[C@@H](N4C=NC5=C4N=CN=C5N)[C@H](OP(=O)([O-])[O-])[C@@H]3O)[C@@H](O)[C@H]2O)=C1
- 15-methyl-hexa-decanoyl-ACP (MNXM8026; seedM:cpd11544)
- NADPH (MNXM738702; chebi:57783), C21H26N7O17P3, charge -4, SMILES NC(=O)C1=CN([C@@H]2O[C@H](COP(=O)([O-])OP(=O)([O-])OC[C@H]3O[C@@H](N4C=NC5=C4N=CN=C5N)[C@H](OP(=O)([O-])[O-])[C@@H]3O)[C@@H](O)[C@H]2O)C=CC1
- 15-methyl-trans-hexa-dec-2-enoyl-ACP (MNXM8027; seedM:cpd11543)

The same reaction in each source database:
- ModelSEED: NADPH + H+ + 15-methyl-trans-hexa-dec-2-enoyl-ACP = NADP + 15-methyl-hexa-decanoyl-ACP

Names: 15-methyl-trans-hexa-dec-2-enoyl-ACP:NADP+ oxidoreductase (A-specific)
EC numbers: 1.3.1.0
Source identifiers: ModelSEED rxn05407
MetaNetX MNXR134904
